Pathway figure: mTOR inhibition as a Therapeutic Strategy in the Management of Urologic Malignancies
Paper: mTOR inhibition as a Therapeutic Strategy in the Management of Urologic Malignancies. Jorge A. Garcia, et al. Mol Cancer Ther. ;7(6):1347-1354. PMC2587303, F1
Candidate Homo sapiens genes, from OCR of the figure and alias matching: IRS1, TSC2, TSC1, SMAD3, MTOR, RICTOR, SMAD2, RHEB, RHO, PDK1

Caption: mTOR signals through two functionally distinct macromolecular complexes, mTORC1 (raptor complex) and mTORC2 (rictor complex), which are rapamycin-dependent and rapamycin-independent, respectively. The activity of the mTORC1 complex is negatively regulated by the TSC1/TSC2 tumor suppressor complex and by PRAS40. TSC1/TSC2 inactivates Rheb, an enzyme critical to activation of mTORC1. Another protein that inactivates mTORC1 is FKBP38, which interacts with both Rheb and mTOR and interferes with Rheb's ability to interact with and activate mTORC1. FKBP38 is structurally similar to FKBP12, the protein that mediates the binding of rapamycin to mTORC1. Both TSC2 and PRAS40 are substrates of Akt kinase which are inactivated upon phosphorylation by Akt. Through this mechanism, the activation of PI3K and Akt (through growth factor signaling) or by loss of PTEN, leads to activation of mTORC1, which promotes cell growth. Rapamycin and rapamycin analogues through association with FKBP12 disrupt the mTORC1 complex, leading to growth suppression. However, disruption of may promote the assembly of mTORC2 following the interaction of mTOR with rictor and mSin1, thus counteracting the anti-tumor activity of current mTOR inhibitors. Moreover, disruption of mTORC1 by rapamycin may relieve negative feedback suppression on mitogen activation of Akt, leading to elevation of cell survival signals. The ratio of raptor to rictor and the relative levels of PRAS40, TSC2, mSIN1, FKBP38 and IRS-I in tumor cells may be useful cancer prognostic markers and therapeutic targets.
